A lipid-related gene of Danio rerio (LIPID MAPS Proteome Database).

EC Number: 3.1.3.16
Catalytic Activity: [a protein]-serine/threonine phosphate + H(2)O = [a protein]-serine/threonine + phosphate.
Function: Serine/threonine protein phosphatase that may dephosphorylate and activate lipins. Lipins are phosphatidate phosphatases that catalyze the conversion of phosphatidic acid to diacylglycerol and control the metabolism of fatty acids at differents levels. May indirectly modulate the lipid composition of nuclear and/or endoplasmic reticulum membranes and be required for proper nuclear membrane morphology and/or dynamics. May also indirectly regulate the production of lipid droplets and triacylglycerol. May antagonize BMP signaling (By similarity). {ECO:0000250}.
Similarity: Belongs to the dullard family. {ECO:0000305}.
Similarity: Contains 1 FCP1 homology domain. {ECO:0000255 PROSITE- ProRule:PRU00336}.
Subcellular Location: Endoplasmic reticulum membrane {ECO:0000250}; Single-pass membrane protein {ECO:0000250}. Nucleus membrane {ECO:0000250}; Single-pass membrane protein {ECO:0000250}.
Reactome pathways: Depolymerisation of the Nuclear Lamina; Mitotic Prophase; M Phase; Nuclear Envelope Breakdown
GO function: protein serine/threonine phosphatase activity (ISS)
GO process: nuclear envelope organization (ISS); positive regulation of triglyceride biosynthetic process (ISS); protein dephosphorylation (ISS)
GO component: cytoplasm (ISS); endoplasmic reticulum membrane (ISS); integral component of membrane (IEA); Nem1-Spo7 phosphatase complex (ISS); nuclear envelope (ISS); nuclear membrane (ISS)
Domains: Dullard phosphatase domain, eukaryotic; HAD-like domain; NLI interacting factor

Together, these records describe ctdnep1a, CTD nuclear envelope phosphatase 1a (Danio rerio).